A KEGG ortholog group

This ortholog is Autographiviridae HNH endonuclease.
KEGG ortholog K27283
